Drosha (MGI:MGI:1261425)
GO-CAM causal activity model. Organism: Mus musculus.

Annotated activities:
- Drosha has RNA endonuclease activity [PMID 20424607]
- Drosha acts causally upstream of or within regulation of inflammatory response [PMID 18725527]
- Drosha acts causally upstream of or within regulation of regulatory T cell differentiation [PMID 18725527]
- Drosha acts causally upstream of or within regulation of miRNA metabolic process [PMID 22053081]
- Drosha acts causally upstream of or within regulation of gene expression [PMID 22000014]
- Drosha acts causally upstream of or within pre-miRNA processing (occurs in embryonic stem cell) [PMID 18604195]
- Drosha acts causally upstream of or within miRNA metabolic process [PMID 20424607]
Other statements:
- Drosha (located in postsynaptic density) [PMID 22897173]